Curated chemical-gene interactions, Comparative Toxicogenomics Database
Organism: Oryctolagus cuniculus

Effects on cell and tissue processes:
- the compound results in increased negative regulation of voltage-gated potassium channel activity involved in atrial cardiac muscle cell action potential repolarization, in Heart, Coronary Vessels, Myocytes, Smooth Muscle (PMID 37786982)
- sertindole promotes the reaction [the compound results in increased negative regulation of voltage-gated potassium channel activity involved in atrial cardiac muscle cell action potential repolarization], in Heart, Coronary Vessels, Myocytes, Smooth Muscle (PMID 37786982)

Compound: GxTX-1E, Plesiophrictus guangxiensis (MeSH C550903)
